G2/M transition of mitotic cell cycle (GO:0000086) (in progress)
Organism: Schizosaccharomyces pombe
Type: Gene Ontology causal activity model
stalled by https://github.com/geneontology/noctua/issues/1040
Gene products: arf6, cdc2, cdc25, cdr1, cdr2, clp1, cut12, dis2, fin1, nif1, plo1, pom1, sid2, ssp1, wee1

Activities in causal order:
1. cyclin-dependent protein serine/threonine kinase activity, enabled by cdc2 [direct assay: PMID 23333317]
   happens during: mitotic G2 phase [PMID 23222840]
   occurs in: mitotic spindle pole body [PMID 11683390]
   part of: positive regulation of G2/M transition of mitotic cell cycle
   directly positively regulates (+) step 13 (cut12 signaling adaptor activity) [direct assay: PMID 23333317]

2. protein serine/threonine kinase activity, enabled by pom1 [direct assay, mutant phenotype: PMID 19474792, PMID 24508166]
   occurs in: cell division site [PMID 12206652, PMID 22174761, PMID 24047646, PMID 9573052]
   part of: negative regulation of G2/M transition of mitotic cell cycle [PMID 19474792, PMID 24047646, PMID 24508166]
   directly negatively regulates (-) step 9 (cdr2 protein serine/threonine kinase activity) [direct assay, mutant phenotype: PMID 19474792, PMID 24508166]

3. protein kinase inhibitor activity, enabled by nif1 [mutant phenotype: PMID 9135149]
   occurs in: cell division site [PMID 16823372, PMID 24047646]
   part of: negative regulation of G2/M transition of mitotic cell cycle [PMID 9135149]
   directly negatively regulates (-) step 4 (cdr1 protein serine/threonine kinase activity)

4. protein serine/threonine kinase activity, enabled by cdr1 (part of Cdr2 medial cortical node complex) [direct assay, experimental: PMID 29514920, PMID 31644361, PMID 7681363]
   occurs in: medial cortical node [PMID 29514920]
   part of: positive regulation of G2/M transition of mitotic cell cycle [PMID 3453113, PMID 7681363, PMID 9135149]
   directly negatively regulates (-) step 10 (wee1 protein serine/threonine kinase activity) [direct assay, experimental: PMID 29514920, PMID 31644361, PMID 7681363]

5. protein serine/threonine kinase activity, enabled by ssp1 [direct assay: PMID 24508166]
   occurs in: cell division site [PMID 10233158, PMID 24451546]
   part of: positive regulation of G2/M transition of mitotic cell cycle [PMID 24508166]
   directly positively regulates (+) step 9 (cdr2 protein serine/threonine kinase activity) [direct assay: PMID 24508166]

6. signaling adaptor activity, enabled by PR:000050398 [mutant phenotype: PMID 23333317]
   occurs in: mitotic spindle pole body
   part of: negative regulation of G2/M transition of mitotic cell cycle
   is constitutively upstream of step 14 (dis2 protein serine/threonine phosphatase activity) [mutant phenotype: PMID 23333317]

7. protein serine/threonine phosphatase activity, enabled by clp1 [biological aspect of ancestor: GO_REF:0000033]
   occurs in: mitotic spindle pole body [PMID 11448769]
   part of: negative regulation of G2/M transition of mitotic cell cycle [PMID 11448769]
   directly negatively regulates (-) step 17 (cdc25 protein tyrosine phosphatase activity) [biological aspect of ancestor: GO_REF:0000033]

8. GTPase activity, enabled by arf6 [evidence, mutant phenotype, sequence orthology: GO_REF:0000002, PMID 18060866, PMID 34958661]
   occurs in: cell division site [PMID 18060866, PMID 34958661]
   part of: positive regulation of G2/M transition of mitotic cell cycle [PMID 34958661]
   directly positively regulates (+) step 9 (cdr2 protein serine/threonine kinase activity) [evidence, mutant phenotype, sequence orthology: GO_REF:0000002, PMID 18060866, PMID 34958661]

9. protein serine/threonine kinase activity, enabled by cdr2 (part of Cdr2 medial cortical node complex) [experimental, genetic interaction: PMID 19474789, PMID 29514920, PMID 9843572]
   occurs in: medial cortical node [PMID 22918943, PMID 25501814, PMID 28924043, PMID 29514920]
   part of: positive regulation of G2/M transition of mitotic cell cycle [PMID 20974849, PMID 24316795, PMID 9843572]
   directly negatively regulates (-) step 10 (wee1 protein serine/threonine kinase activity) [experimental: PMID 19474789]

10. protein serine/threonine kinase activity, enabled by wee1 (part of Cdr2 medial cortical node complex) [direct assay: PMID 1372994, PMID 7681363, PMID 8256510, PMID 9034337]
   occurs in: medial cortical node [PMID 19474789]
   part of: mitotic G2 cell size control checkpoint signaling [PMID 29514920]

11. protein serine/threonine kinase activity, enabled by sid2 [evidence: GO_REF:0000002]
   directly positively regulates (+) step 12 (fin1 protein serine/threonine kinase activity) [evidence: GO_REF:0000002]

12. protein serine/threonine kinase activity, enabled by fin1 [direct assay, experimental: PMID 15132994, PMID 23333317]
   occurs in: mitotic spindle pole body [GO_REF:0000033, PMID 11927555, PMID 15132994, PMID 16823372]
   part of: positive regulation of G2/M transition of mitotic cell cycle [PMID 22684255, PMID 23333317]
   directly positively regulates (+) step 13 (cut12 signaling adaptor activity) [direct assay, experimental: PMID 15132994, PMID 23333317]
   indirectly negatively regulates (-) step 14 (dis2 protein serine/threonine phosphatase activity) [direct assay, experimental: PMID 15132994, PMID 23333317]

13. signaling adaptor activity, enabled by cut12 [physical interaction: PMID 23333317]
   happens during: mitotic G2 phase [PMID 23222840]
   occurs in: inner plaque of mitotic spindle pole body [PMID 28619713]
   part of: G2/M transition of mitotic cell cycle [PMID 12815070]
   is constitutively upstream of step 15 (plo1 protein serine/threonine kinase activity) [physical interaction: PMID 23333317]

14. protein serine/threonine phosphatase activity, enabled by dis2 [direct assay, experimental: PMID 14765108, PMID 2170029, PMID 25487150]
   part of: negative regulation of G2/M transition of mitotic cell cycle [PMID 23333317]
   indirectly negatively regulates (-) step 15 (plo1 protein serine/threonine kinase activity) [direct assay, experimental: PMID 14765108, PMID 2170029, PMID 25487150]

15. protein serine/threonine kinase activity, enabled by plo1 [biological aspect of ancestor: GO_REF:0000033]
   happens during: mitotic G2 phase [PMID 23222840]
   occurs in: mitotic spindle pole body [PMID 10436027, PMID 12615979, PMID 16823372, PMID 21965528, PMID 9852154]
   part of: positive regulation of G2/M transition of mitotic cell cycle [PMID 15917811, PMID 21965528]
   directly negatively regulates (-) step 16 (wee1 protein serine/threonine kinase activity) [biological aspect of ancestor: GO_REF:0000033]
   directly positively regulates (+) step 17 (cdc25 protein tyrosine phosphatase activity) [biological aspect of ancestor: GO_REF:0000033]

16. protein serine/threonine kinase activity, enabled by wee1 [direct assay: PMID 1372994, PMID 7681363, PMID 9034337]
   occurs in: nucleus [PMID 19474789]
   part of: negative regulation of G2/M transition of mitotic cell cycle [GO_REF:0000033, PMID 1372994, PMID 3032459]
   directly negatively regulates (-) step 18 (cdc2 cyclin-dependent protein kinase activity) [direct assay: PMID 1372994, PMID 7681363, PMID 9034337]

17. protein tyrosine phosphatase activity, enabled by cdc25 [direct assay, mutant phenotype: PMID 1464318, PMID 1703321, PMID 1756737, PMID 1819507, PMID 9042863]
   part of: positive regulation of G2/M transition of mitotic cell cycle [PMID 1703321]
   directly positively regulates (+) step 18 (cdc2 cyclin-dependent protein kinase activity) [direct assay, mutant phenotype: PMID 1464318, PMID 1703321, PMID 1756737, PMID 1819507, PMID 9042863]

18. cyclin-dependent protein kinase activity, enabled by cdc2 [direct assay: PMID 22665807, PMID 2665944, PMID 3322810]
   occurs in: mitotic spindle pole body [PMID 11683390]
   part of: G2/M transition of mitotic cell cycle [GO_REF:0000033, PMID 2665944, PMID 7254352]